Graphical abstract summarizing the mechanism of mitophagy in NAFLD
Mitophagy as a pivotal axis in non-alcoholic fatty liver disease: From pathogenic mechanisms to therapeutic strategies (Review). Yushu Huang, et al. Mol Med Rep. 2025 Nov;32(5). PMC12409231, F4

Graphical abstract summarizing the mechanism of mitophagy in NAFLD. ROS and cytokine production, lipid peroxidation and cell death contribute to mitophagy in NAFLD. The PINK1/Parkin, PI3K/AKT/mTOR and AMPK pathways are the main signaling pathways involved in the regulation of mitophagy. This figure was created using Biorender software (https://app.biorender.com/). NAFLD, non-alcoholic fatty liver disease; ROS, reactive oxygen species; PINK1, PTEN-induced putative kinase 1; AMPK, AMP-activated protein kinase; UQCRC2, ubiquinol-cytochrome c reductase core protein 2; P, phosphorylation

Automatic matches of the figure's words to Homo sapiens gene names (unchecked): UQCRC2, PINK1, MTOR
Automatic matches of the figure's words to Mus musculus gene names (unchecked): te, Uqcrc2, Pink1, Mtor
